Reaction: (2R)-2,3-bisphosphoglycerate ligase (cyclizing)
KEGG reaction R03298

## Equation
2,3-Bisphospho-D-glycerate + ATP <=> Cyclic 2,3-bisphospho-D-glycerate + ADP + Orthophosphate

## Compounds
* ATP (C00002, C10H16N5O13P3)
* ADP (C00008, C10H15N5O10P2)
* Orthophosphate (C00009, H3PO4)
* 2,3-Bisphospho-D-glycerate (C01159, C3H8O10P2)
* Cyclic 2,3-bisphospho-D-glycerate (C06189, C3H6O9P2)

## Substrate-product pairs
* ATP / ADP (RC00002)
* 2,3-Bisphospho-D-glycerate / Cyclic 2,3-bisphospho-D-glycerate (RC00900)

## Enzymes
* cyclic 2,3-diphosphoglycerate synthase (EC 6.5.1.9)

## Cross-references
* RHEA: 42415
